RHEA:47660: L-methionine sulfoximine + acetyl-CoA = N-acetyl-L-methionine sulfoximine + CoA + H(+)

Left side:
- L-methionine sulfoximine [L-methionine sulfoximine zwitterion]: CHEBI:87826; formula C5H12N2O3S, charge 0; SMILES CS(=N)(=O)CC[C@H]([NH3+])C(=O)[O-]
- acetyl-CoA [acetyl-CoA(4−)]: CHEBI:57288; formula C23H34N7O17P3S, charge -4; SMILES CC(=O)SCCNC(=O)CCNC(=O)[C@H](O)C(C)(C)COP(=O)([O-])OP(=O)([O-])OC[C@H]1O[C@@H](n2cnc3c(N)ncnc32)[C@H](O)[C@@H]1OP(=O)([O-])[O-]
Right side:
- N-acetyl-L-methionine sulfoximine [N-acetyl-L-methionine sulfoximine(1−)]: CHEBI:87827; formula C7H13N2O4S, charge -1; SMILES CC(=O)N[C@@H](CCS(C)(=N)=O)C(=O)[O-]
- CoA [coenzyme A(4−)]: CHEBI:57287; formula C21H32N7O16P3S, charge -4; SMILES CC(C)(COP(=O)([O-])OP(=O)([O-])OC[C@H]1O[C@@H](n2cnc3c(N)ncnc32)[C@H](O)[C@@H]1OP(=O)([O-])[O-])[C@@H](O)C(=O)NCCC(=O)NCCS
- H(+) [hydron]: CHEBI:15378; formula H, charge 1; SMILES [H+]
Reaction SMILES (left to right): CS(=N)(=O)CC[C@H]([NH3+])C(=O)[O-].CC(=O)SCCNC(=O)CCNC(=O)[C@H](O)C(C)(C)COP(=O)([O-])OP(=O)([O-])OC[C@H]1O[C@@H](N2C=NC3=C2N=CN=C3N)[C@H](O)[C@@H]1OP(=O)([O-])[O-]>>CC(=O)N[C@@H](CCS(C)(=N)=O)C(=O)[O-].CC(C)(COP(=O)([O-])OP(=O)([O-])OC[C@H]1O[C@@H](N2C=NC3=C2N=CN=C3N)[C@H](O)[C@@H]1OP(=O)([O-])[O-])[C@@H](O)C(=O)NCCC(=O)NCCS.[H+]
Status: approved, chemically balanced.
Gene Ontology function: GO:0140085 L-amino-acid N-acetyltransferase activity
Specific form of: an L-alpha-amino acid + acetyl-CoA = an N-acetyl-L-alpha-amino acid + CoA + H(+) (RHEA:83863)

Enzymes curated in Swiss-Prot (4 proteins, 4 organisms):
- Escherichia coli (strain K12): mnaT, L-amino acid N-acyltransferase MnaT (P76112; experimental)
- Pseudomonas paraeruginosa (strain DSM 24068 / PA7) (Pseudomonas aeruginosa (strain PA7)): PSPA7_5587, L-methionine sulfoximine/L-methionine sulfone acetyltransferase (A6VCX3; experimental; PMID:17253769)
- Salmonella typhimurium (strain LT2 / SGSC1412 / ATCC 700720): yncA, L-methionine sulfoximine/L-methionine sulfone acetyltransferase (Q8ZPD3; experimental; PMID:25368301)
- Pseudomonas aeruginosa (strain ATCC 15692 / DSM 22644 / CIP 104116 / JCM 14847 / LMG 12228 / 1C / PRS 101 / PAO1): pitA, L-methionine sulfoximine/L-methionine sulfone acetyltransferase (Q9HUU7; by similarity)

Literature: PMID:17253769, PMID:27941785, PMID:25368301
